pyrimidodiazepine:glutathione-disulfide oxidoreductase (ring-opening, cyclizing)
KEGG reaction R03984

Equation:
Pyrimidodiazepine + Glutathione disulfide + H2O <=> 6-Pyruvoyltetrahydropterin + 2 Glutathione

Compounds:
  H2O (C00001, H2O)
  Glutathione (C00051, C10H17N3O6S)
  Glutathione disulfide (C00127, C20H32N6O12S2)
  Pyrimidodiazepine (C02587, C9H11N5O2)
  6-Pyruvoyltetrahydropterin (C03684, C9H11N5O3)

Substrate-product pairs:
  Glutathione / Glutathione disulfide (RC00011)
  Pyrimidodiazepine / 6-Pyruvoyltetrahydropterin (RC01043)

Pathways:
  Glutathione metabolism (map00480)
  Folate biosynthesis (map00790)
  Metabolic pathways (map01100)

Enzymes:
  pyrimidodiazepine synthase (EC 1.5.4.1)

Orthologs:
  pyrimidodiazepine synthase (SE, K00310)

Cross-references:
  RHEA: 10723
